MNXR184387: nicotinate-nucleotide--dimethylbenzimidazole phosphoribosyltransferase

Reaction: nicotinate beta-D-ribonucleotide + adenine = adenine ribotide phosphate + H(+) + nicotinate
Mass and charge balanced.
Compounds:
- nicotinate beta-D-ribonucleotide (MNXM1108016; chebi:57502), C11H12NO9P, charge -2, SMILES O=C([O-])C1=CC=C[N+]([C@@H]2O[C@H](COP(=O)([O-])[O-])[C@@H](O)[C@H]2O)=C1
- adenine (MNXM168; chebi:16708), C5H5N5, charge 0, SMILES NC1=C2N=CNC2=NC=N1
- adenine ribotide phosphate (MNXM1369328; metacycM:CPD-20826), C10H12N5O7P, charge -2, SMILES NC1=C2C(=NC=N1)N=CN2[C@H]1O[C@H](COP(=O)([O-])[O-])[C@@H](O)[C@H]1O
- H(+) (MNXM1; mnx:PROTON), H, charge 1, SMILES [H+]
- nicotinate (MNXM274; chebi:32544), C6H4NO2, charge -1, SMILES O=C([O-])C1=CN=CC=C1
EC numbers: 2.4.2.21 (nicotinate-nucleotide--dimethylbenzimidazole phosphoribosyltransferase)

The same reaction in each source database:
- MetaCyc RXN-19295: beta-nicotinate D-ribonucleotide + adenine => nicotinate + adenine ribotide phosphate + H+
- ModelSEED rxn42051: Adenine + Nicotinate ribonucleotide = H+ + Niacin + 7-alpha-D-Ribosyladenine 5'-phosphate
